MNXR160152: Uptake of Vaccenic Acid

Reaction: diphosphate (MNXM11) [side 1] + H(+) (MNXM1) [side 1] + AMP (MNXM728294) [side 1] + (11Z)-octadecenoyl-CoA (MNXM728520) [side 1] = ATP (MNXM3) [side 1] + CoA (MNXM727276) [side 1] + vaccenic acid (MNXM739463) [side 2]
Mass and charge balanced. Transport between compartments.
Compounds:
- diphosphate (MNXM11; chebi:33019), HO7P2, charge -3, SMILES [H]OP(=O)([O-])OP(=O)([O-])[O-]
- H(+) (MNXM1; mnx:PROTON), H, charge 1, SMILES [H+]
- AMP (MNXM728294; chebi:456215), C10H12N5O7P, charge -2, SMILES NC1=NC=NC2=C1N=CN2[C@@H]1O[C@H](COP(=O)([O-])[O-])[C@@H](O)[C@H]1O
- (11Z)-octadecenoyl-CoA (MNXM728520; chebi:75121), C39H64N7O17P3S, charge -4, SMILES CCCCCC/C=C\CCCCCCCCCC(=O)SCCNC(=O)CCNC(=O)[C@H](O)C(C)(C)COP(=O)([O-])OP(=O)([O-])OC[C@H]1O[C@@H](N2C=NC3=C2N=CN=C3N)[C@H](O)[C@@H]1OP(=O)([O-])[O-]
- ATP (MNXM3; chebi:30616), C10H12N5O13P3, charge -4, SMILES NC1=NC=NC2=C1N=CN2[C@@H]1O[C@H](COP(=O)([O-])OP(=O)([O-])OP(=O)([O-])[O-])[C@@H](O)[C@H]1O
- CoA (MNXM727276; chebi:57287), C21H32N7O16P3S, charge -4, SMILES CC(C)(COP(=O)([O-])OP(=O)([O-])OC[C@H]1O[C@@H](N2C=NC3=C2N=CN=C3N)[C@H](O)[C@@H]1OP(=O)([O-])[O-])[C@@H](O)C(=O)NCCC(=O)NCCS
- vaccenic acid (MNXM739463; chebi:36023), C18H34O2, charge 0, SMILES CCCCCCC=CCCCCCCCCCC(=O)O

The same reaction in each source database:
- BiGG OCT11EFATP_1 (Uptake of Vaccenic Acid): AMP C10H12N5O7P [cytosol] + Diphosphate [cytosol] + 11-Octadecenoyl Coenzyme A [cytosol] = ATP C10H12N5O13P3 [cytosol] + Coenzyme A [cytosol] + Vaccenic acid [extracellular]
